MNXR144639: phosphatidylinositol-4-phosphate 5-kinase, yeast-specfic

Reaction: 100 ATP + phosphatidyl-1D-myo-4-inositol, yeast specific = 100 ADP + Phosphatidylinositol-4,5-bisphosphate
Not balanced or not checked.
Compounds:
- ATP (MNXM3; chebi:30616), C10H12N5O13P3, charge -4, SMILES NC1=NC=NC2=C1N=CN2[C@@H]1O[C@H](COP(=O)([O-])OP(=O)([O-])OP(=O)([O-])[O-])[C@@H](O)[C@H]1O
- phosphatidyl-1D-myo-4-inositol, yeast specific (MNXM91268; seedM:cpd15288)
- ADP (MNXM40333; chebi:456216), C10H12N5O10P2, charge -3, SMILES NC1=NC=NC2=C1N=CN2[C@@H]1O[C@H](COP(=O)([O-])OP(=O)([O-])[O-])[C@@H](O)[C@H]1O
- Phosphatidylinositol-4,5-bisphosphate (MNXM732420; seedM:cpd12582), C11H14O19P3*2, charge -5, SMILES [*]C(=O)OC[C@H](COP(=O)([O-])O[C@@H]1[C@H](O)[C@H](O)[C@@H](OP(=O)([O-])[O-])[C@H](OP(=O)([O-])[O-])[C@H]1O)OC([*])=O

The same reaction in each source database:
- ModelSEED rxn09539 (phosphatidylinositol-4-phosphate 5-kinase, yeast-specfic; PI4P5K_SC): ATP + 0.01 phosphatidyl-1D-myo-4-inositol, yeast specific = ADP + 0.01 Phosphatidylinositol-4,5-bisphosphate
